MLH3: pathway-derived functional interactions
Reactome functional interaction network. Organism: Homo sapiens.

MLH3 is functionally linked, without direction, to [same complex, shared input] ATM, CDK2, MLH1.
MLH3 is functionally linked, without direction, to [shared input] BLM, BRCA2, CDK4, MSH4, MSH5, RPA1, RPA2, RPA3, TOP3A.